Pathway figure: Janus kinase antagonists and other novel small molecules for the treatment of Crohn’s disease
Paper: Janus kinase antagonists and other novel small molecules for the treatment of Crohn’s disease. Brigid S. Boland, et al. Gastroenterol Clin North Am. ;46(3):627-644. PMC5643010, F2
Candidate Homo sapiens genes, from OCR of the figure and alias matching: SMAD7, SMAD2, SMAD3, SMAD4

Caption: A) TGF-β1 binds to the TGF-β1 Receptor that leads to phosphorylation of the intracellular portion of the TGF-β1 RI. TGF-β1 RI in turn phosphorylates Smad2 and Smad3, which then complex with Smad4. The complex of Smad2, Smad3, and Smad4 translocate to the nucleus of the cell and suppress inflammatory gene expression.B) Overexpression Smad7 interferes with this pathway whereby Smad7 binds to TGF-β1 R1 and inhibits Smad2 and Smad3 phosphorylation. Smad7 interferes with the anti-inflammatory effects of TGF-β1, leading to an increase in inflammatory gene expression.
